SynGO synapse annotation of Rps8
GO-CAM causal activity model. Organism: Rattus norvegicus.
Rationale: 14/5/2018 Pim rule: NAS_CPLX_1 rationale: Polyribosomes are present in dendritic spines (PMID:12165474, electron microscopy). RS8 is a generally accepted constituent of the ribosome. No functions of RS8 are known independent from the ribosomal complex. Inference to term 'ribosome (GO:0005840)' part_of 'postsynapse (GO:0098794)' is trivial. C_ref CC: PMID:12165474 (dendritic spine head) P_inf CC: SynGO ID #1637 P_inf CC additional: - Bayes et al.(2012), PMID:23071613, TableS1, prep:psd - Collins et al.(2006), PMID:16635246, consensus, prep:psd - Distler et al.(2014), PMID:25211037, Table S1, prep:synapse Complex membership: RS8 protein is a fixed member of the 40S ribosomal subunit complex. - Shown in crystal structure (PMID:28138070, see Fig.1, name: es8) - GO annotations to 'structural constituent of ribosome' (ISO and IEA). Experimental description: "PSD fractions were prepared from rat forebrains largely as previously described (4, 9)." p. 21004
Gene products: Rps8

Annotated activities:
1. activity of Rps8 [PMID 15020595]
   occurs in: ribosome (part of postsynapse) [PMID 15020595]